MNXR97301: Omega-3 desaturase (18:3(9Z,12Z,15Z)/16:2(7Z,10Z)) (DGDG)

Reaction: Digalactosyldiacylglycerol (1-(9Z,12Z)-octadecadienoyl,2-(7Z,10Z)-hexadecadienoyl, 18:2(9Z,12Z)/16:2(7Z,10Z)) (MNXM145899) + an oxidized ferredoxin [iron-sulfur] cluster (MNXM178) + O2 (MNXM735438) + 4 NADPH (MNXM738702) = Digalactosyldiacylglycerol (1-(9Z,12Z,15Z)-octadecatrienoyl,2-(7Z,10Z)-hexadecadienoyl, 18:3(9Z,12Z,15Z)/16:2(7Z,10Z)) (MNXM146278) + a reduced ferredoxin [iron-sulfur] cluster (MNXM169) + 4 NADP(+) (MNXM5) + 2 H2O (WATER)
Not balanced or not checked.
Compounds:
- Digalactosyldiacylglycerol (1-(9Z,12Z)-octadecadienoyl,2-(7Z,10Z)-hexadecadienoyl, 18:2(9Z,12Z)/16:2(7Z,10Z)) (MNXM145899; biggM:dgdg1829Z12Z1627Z10Z)
- an oxidized ferredoxin [iron-sulfur] cluster (MNXM178; metacycM:Oxidized-ferredoxins), Fe2S2*8, charge 2, SMILES [*][*][Fe+3]1([*][*])[S-2][Fe+3]([*][*])([*][*])[S-2]1
- O2 (MNXM735438; chebi:15379), O2, charge 0, SMILES O=O
- NADPH (MNXM738702; chebi:57783), C21H26N7O17P3, charge -4, SMILES NC(=O)C1=CN([C@@H]2O[C@H](COP(=O)([O-])OP(=O)([O-])OC[C@H]3O[C@@H](N4C=NC5=C4N=CN=C5N)[C@H](OP(=O)([O-])[O-])[C@@H]3O)[C@@H](O)[C@H]2O)C=CC1
- Digalactosyldiacylglycerol (1-(9Z,12Z,15Z)-octadecatrienoyl,2-(7Z,10Z)-hexadecadienoyl, 18:3(9Z,12Z,15Z)/16:2(7Z,10Z)) (MNXM146278; biggM:dgdg1839Z12Z15Z1627Z10Z)
- a reduced ferredoxin [iron-sulfur] cluster (MNXM169; metacycM:Reduced-ferredoxins), Fe2S2*8, charge 1, SMILES [*][*][Fe+2]1([*][*])[S-2][Fe+3]([*][*])([*][*])[S-2]1
- NADP(+) (MNXM5; chebi:58349), C21H25N7O17P3, charge -3, SMILES NC(=O)C1=CC=C[N+]([C@@H]2O[C@H](COP(=O)([O-])OP(=O)([O-])OC[C@H]3O[C@@H](N4C=NC5=C4N=CN=C5N)[C@H](OP(=O)([O-])[O-])[C@@H]3O)[C@@H](O)[C@H]2O)=C1
- H2O (WATER; mnx:WATER), H2O, charge 0, SMILES [H]O[H]

The same reaction in each source database:
- BiGG DGDGW3DS1839Z12Z15Z1627Z10Z (Omega-3 desaturase (18:3(9Z,12Z,15Z)/16:2(7Z,10Z)) (DGDG)): Digalactosyldiacylglycerol (1-(9Z,12Z,15Z)-octadecatrienoyl,2-(7Z,10Z)-hexadecadienoyl, 18:3(9Z,12Z,15Z)/16:2(7Z,10Z)) + Reduced ferredoxin + 2 H2O H2O + 4 Nicotinamide adenine dinucleotide phosphate = Digalactosyldiacylglycerol (1-(9Z,12Z)-octadecadienoyl,2-(7Z,10Z)-hexadecadienoyl, 18:2(9Z,12Z)/16:2(7Z,10Z)) + Oxidized ferredoxin + 4 Nicotinamide adenine dinucleotide phosphate - reduced + O2 O2
- ModelSEED rxn34919 (omega-3 desaturase (18:3(9Z,12Z,15Z)/16:2(7Z,10Z)) (DGDG); R_DGDGW3DS1839Z12Z15Z1627Z10Z): 4 NADPH + O2 + Oxidizedferredoxin + Digalactosyldiacylglycerol (1-(9Z,12Z)-octadecadienoyl,2-(7Z,10Z)-hexadecadienoyl, 18:2(9Z,12Z)/16:2(7Z,10Z)) = 2 H2O + 4 NADP + Reducedferredoxin + Digalactosyldiacylglycerol (1-(9Z,12Z,15Z)-octadecatrienoyl,2-(7Z,10Z)-hexadecadienoyl, 18:3(9Z,12Z,15Z)/16:2(7Z,10Z))
